Organism: Homo sapiens

Regulation collected from pathway and interaction resources:
SP1 (Transcription factor Sp1) induces transcription of [this gene product] [ExTRI, HTRI, HTRIdb, NTNU.Curated, DoRothEA confidence D; PMID 10631113, 18588874]
AR (Androgen receptor) regulates transcription of [this gene product] [HTRIdb; PMID 20610535]
FOXP3 (Forkhead box protein P3) regulates transcription of [this gene product] [HTRIdb; PMID 20554955]
Binding partners, no direction known: BANP [HuRI, IntAct; PMID 21516116, 25416956]

Intercellular roles and location: adhesion, ecm, extracellular, intracellular, matrix adhesion, secreted

Target: TNXB
Identifier: P22105
Protein name: Tenascin-X